ifngr1 (ZFIN:ZDB-GENE-081022-158)
Organism: Danio rerio
Type: Gene Ontology causal activity model

Annotated activities:
- ifngr1 acts causally upstream of or within endothelial to hematopoietic transition [PMID 25490269]
- ifngr1 acts causally upstream of or within hemopoiesis [PMID 25490269]